UDPgalacturonate (cpd00472) in ModelSEED biochemistry

formula C15H19N2O18P2, charge -3, mass 577.0; SMILES O=C([O-])[C@H]1O[C@H](OP(=O)([O-])OP(=O)([O-])OC[C@H]2O[C@@H](n3ccc(=O)[nH]c3=O)[C@H](O)[C@@H]2O)[C@H](O)[C@@H](O)[C@H]1O; InChIKey HDYANYHVCAPMJV-GXNRKQDOSA-K

Synonyms: UDP-D-galacturonate; UDP-D-galacturonic acid; UDP-alpha-D-galacturonate; UDP-alpha-D-galacturonate trianion; UDP-galacturonate

KEGG C00617, G11110; MetaCyc UDP-D-GALACTURONATE; ChEBI 57635; BiGG udpgalur

Formed in:
- H2O + 2 NAD + UDP-galactose <=> 2 NADH + 3 H+ + UDPgalacturonate (rxn00354, EC 1.1.1.-)
- UDPglucuronate <=> UDPgalacturonate (rxn01008, EC 5.1.3.6)
- UDP => UDPgalacturonate (rxn06659, EC 2.4.1.43)
- D-Galacturonate 1-phosphate => UDPgalacturonate (rxn21436)
- UDPgalacturonate [outside] <=> UDPgalacturonate [inside] (rxn29908)
Consumed in:
- PPi + UDPgalacturonate <=> UTP + H+ + D-Galacturonate 1-phosphate (rxn01909, EC 2.7.7.-)
- H+ + UDPgalacturonate => CO2 + UDP-L-arabinose (rxn01910, EC 4.1.1.67)
- UDPgalacturonate <=> UDP + Pectin (rxn06879, EC 2.4.1.43)
- UDPgalacturonate <=> UDP + Pectate (rxn15573, EC 2.4.1.43)
- H+ + UDPgalacturonate => CO2 + UDP-L-ARABINOSE (rxn27407, EC 4.1.1.67)
- 0.146 Sucrose + 0.111 D-Fructose + 0.067 D-Ribose + 0.055 Galactose + 0.055 D-Mannose + 0.086 UDPgalacturonate + 0.278 alpha-D-Glucose + 2.33 Hemicellulose <=> Carbohydrates (rxn31587)
- UDPgalacturonate + di-trans,nona-cis-dodecaprenyl phosphate <=> UDP + beta-D-galacturonosyl di-trans,nona-cis-dodecaprenyl phosphate (rxn49731)